Pathway: agmatine biosynthesis
Organism: Salmonella typhimurium (strain LT2 / SGSC1412 / ATCC 700720)

Class: Amine and polyamine biosynthesis

Sub-pathway: agmatine from L-arginine
Step 1 of 1: Biosynthetic arginine decarboxylase, gene speA (STM3086), UniProt P60659, EC 4.1.1.19
  L-arginine + H(+) = agmatine + CO2 [RHEA:17641]
  Cofactors: Mg(2+), pyridoxal 5'-phosphate
  Function: Catalyzes the biosynthesis of agmatine from arginine.
  Evidence for the pathway: by sequence model
